Reaction: siroheme + 2 H(+) = Fe(2+) + sirohydrochlorin
Mass and charge balanced.
Compounds:
- siroheme (MNXM1104857; chebi:60052), C42H36FeN4O16, charge -8, SMILES C[C@@]1(CC(=O)[O-])C2=CC3=[N+]4C(=CC5=C(CCC(=O)[O-])C(CC(=O)[O-])=C6C=C7[C@@H](CCC(=O)[O-])[C@](C)(CC(=O)[O-])C8=[N+]7[Fe-2]4(N2C(=C8)[C@H]1CCC(=O)[O-])N56)C(CCC(=O)[O-])=C3CC(=O)[O-]
- H(+) (MNXM1; mnx:PROTON), H, charge 1, SMILES [H+]
- Fe(2+) (MNXM1370983; chebi:29033), Fe, charge 2, SMILES [Fe+2]
- sirohydrochlorin (MNXM740871; chebi:58351), C42H38N4O16, charge -8, SMILES C[C@@]1(CC(=O)[O-])/C2=C/C3=C(CC(=O)[O-])C(CCC(=O)[O-])=C(/C=C4\N=C(/C=C5\N/C(=C\C(=N2)[C@H]1CCC(=O)[O-])[C@@](C)(CC(=O)[O-])[C@@H]5CCC(=O)[O-])C(CC(=O)[O-])=C4CCC(=O)[O-])N3

The same reaction in each source database:
- BiGG: 3 H+ + Siroheme C42H36FeN4O16 = Fe2+ mitochondria + Sirohydrochlorin
- BiGG: Siroheme C42H36FeN4O16 = Fe2+ mitochondria + Sirohydrochlorin
- KEGG: Siroheme + 2 H+ <=> Fe2+ + Sirohydrochlorin
- MetaCyc: sirohydrochlorin + Fe2+ => 2 H+ + siroheme
- Rhea: siroheme + 2 H(+) = sirohydrochlorin + Fe(2+)
- ModelSEED: 2 H+ + Siroheme = Sirohydrochlorin + Fe+2
- ModelSEED: Sirohydrochlorin + Fe+2 = 2 H+ + Siroheme

Names: Sirohydrochlorin ferrochelatase; S-adenosyl-L-methionine:uroporphyrin-III C-methyltransferase; S-Adenosyl-L-methionine:uroporphyrin-III C-methyltransferase; CysG; Met8P; R02864; SirB; siroheme ferro-lyase (sirohydrochlorin-forming); sirohydrochlorin ferro-lyase (incorrect); sirohydrochlorin ferrochelatase; sirohydrochlorin ferrochetalase; SIROHEME-FERROCHELAT-RXN.d
EC numbers: 4.99.1.4 (sirohydrochlorin ferrochelatase)
Source identifiers: BiGG SHCHF, BiGG SHCHF_1, KEGG R02864, MetaCyc SIROHEME-FERROCHELAT-RXN, Rhea 24360, ModelSEED rxn02056, ModelSEED rxn28987
MetaNetX MNXR146433
